2-heptyl-3-hydroxy-4(1H)-quinolone biosynthesis

Source: MetaCyc pathway diagram

Processes:
1. chorismate + gln <=> anthranilate + H+ + pyruvate + glu
   catalysed by: anthranilate synthase (TrpD, TrpE) (needs or is activated by Mg2+) (inhibited by trp, 7-methyl-L-tryptophan); PhnAB (PhnA, PhnB); anthranilate synthase (anthranilate synthase β subunit, anthranilate synthase α subunit); anthranilate synthase (TrpE, TrpG) (inhibited by trp); anthranilate synthase (TrpGD, TrpE); anthranilate synthase (TrpE, TrpG)
2. coenzyme A + ATP + anthranilate <=> anthraniloyl-CoA + AMP + diphosphate
   catalysed by: RauF; benzoate-CoA ligase (anaerobic); anaerobic aminobenzoate-CoA ligase; PqsA; aerobic 2-aminobenzoate-CoA ligase type 2; benzoate-CoA ligase; anthranilate-CoA ligase; aerobic 2-aminobenzoate-CoA ligase type I
3. a [PqsD protein]-L-cysteine + anthraniloyl-CoA => a [PqsD protein]-S-anthraniloyl-L-cysteine + coenzyme A
4. H+ + malonyl-CoA + a [PqsD protein]-S-anthraniloyl-L-cysteine => CO2 + a [PqsD protein]-L-cysteine + (2-aminobenzoyl)acetyl-CoA
5. (2-aminobenzoyl)acetyl-CoA + H2O => coenzyme A + (2-aminobenzoyl)acetate + H+
   catalysed by: PqsE
6. a [PqsC protein]-L-cysteine + octanoyl-CoA => a [PqsC protein]-S-octanoyl-L-cysteine + coenzyme A
7. (2-aminobenzoyl)acetate + H+ + a [PqsC protein]-S-octanoyl-L-cysteine => CO2 + 1-(2-aminophenyl)decane-1,3-dione + a [PqsC protein]-L-cysteine
8. 1-(2-aminophenyl)decane-1,3-dione => 2-heptyl-4-quinolone + H2O
9. O2 + H+ + NADH + 2-heptyl-4-quinolone => 2-heptyl-3-hydroxy-4-quinolone + H2O + NAD+
   catalysed by: PqsH

Identifier: PWY-6660
